A biochemical reaction

## Equation
L-Tryptophan + Hydrogen peroxide <=> 5-Hydroxy-L-tryptophan + H2O

## Compounds
H2O (C00001, H2O)
Hydrogen peroxide (C00027, H2O2)
L-Tryptophan (C00078, C11H12N2O2)
5-Hydroxy-L-tryptophan (C00643, C11H12N2O3)

## Substrate-product pairs
L-Tryptophan / 5-Hydroxy-L-tryptophan (RC00490)

Name of this reaction: L-tryptophan:hydrogen-peroxide 5-oxidoreductase
KEGG reaction R13492

## Enzymes
L-tryptophan 5-peroxygenase (EC 1.11.2.8)
